Pathway figure: MALT1 protease activation triggers acute disruption of endothelial barrier integrity via CYLD cleavage
Paper: MALT1 protease activation triggers acute disruption of endothelial barrier integrity via CYLD cleavage. Linda R. Klei, et al. Cell Rep. ;17(1):221-232. PMC5087334, Figure 6
Possible Homo sapiens genes, matched automatically to the figure's text: RHOA, RHO, TRIO, BCL10, MALT1, CYLD

Caption: In this model, MALT1 protease activity, induced by the thrombin receptor and possibly other related GPCRs including those for histamine and LPA, cleaves microtubule-associated CYLD leading to microtubule instability. This serves to free at least two Rho GEFs which may then redistribute to the plasma membrane and associate with Gαq or Gα12/13 to activate RhoA. ROCK is subsequently activated and carries out a series of phosphorylations to promote formation of actin-myosin stress fibers. These stress fibers exert tension on VE-cadherins, organized into Focal Adherens Junctions (FAJs), to effectively disrupt the endothelial barrier. While the data presented here suggest that the above pathway plays a major role in the permeability response, it is important to note that additional, redundant pathways clearly exist which are similarly important.For example, microtubule stability depends not only on CYLD integrity, but also on a number of other microtubule binding and regulatory proteins including Tau, EB1, CLIP-170, MAP4, stathmin, VHL, and many others (). At least some of these are known to be inhibited by thrombin through mechanisms that are unlikely to involve MALT1. Parallel pathways for MLC phosphorylation also exist which do not necessarily require microtubule disruption; for example, the Ca2+/calmodulin dependent activation of myosin light chain kinase (MLCK) may independently promote actin-myosin stress fibers (). Finally, induced permeability requires modification and disassembly of both tight and adherens junctions, all of which are tightly regulated by a host of regulatory factors (). Indeed, given the array of redundant and parallel pathways, it is remarkable that endothelial cells from mice harboring only a single codon substitution within the genome, affecting a single amino acid in the catalytic domain of MALT1, display such significant alterations in the endothelial permeability response.
